# STIM1
Organism: Homo sapiens
Identifier: Q13586
Protein name: Stromal interaction molecule 1

Regulation collected from pathway and interaction resources:
1. MAPK1 (Mitogen-activated protein kinase 1) activates STIM1 [HPRD, PhosphoSite, REACH, SIGNOR, iPTMnet, phosphoELM; PMID 19881501, 22298426, 24114840, 25447552, 28935720, 33023909]
2. CDK1 (Cyclin-dependent kinase 1) inhibits STIM1 [HPRD, PhosphoSite, REACH, SIGNOR, Sparser, iPTMnet, phosphoELM; PMID 22748319, 19881501, 22298426]
3. PRKACA (cAMP-dependent protein kinase catalytic subunit alpha) acts on STIM1 [PhosphoSite; PMID 25504574, 29326165]
4. PTK2B (Protein-tyrosine kinase 2-beta) acts on STIM1 [PhosphoSite, REACH, RLIMS-P, Sparser; PMID 28218251, 30975919]
5. FAM20C (Extracellular serine/threonine protein kinase FAM20C) activates STIM1 [SIGNOR, Sparser; PMID 30520731]
6. PAK1 (Serine/threonine-protein kinase PAK 1) activates STIM1 [SIGNOR; PMID 29780159]
7. PRKAA1 (5'-AMP-activated protein kinase catalytic subunit alpha-1) inhibits STIM1 [PhosphoSite, SIGNOR; PMID 31381180]
8. PRKAB1 (5'-AMP-activated protein kinase subunit beta-1) inhibits STIM1 [PhosphoSite, SIGNOR; PMID 31381180]
9. PRKAG2 (5'-AMP-activated protein kinase subunit gamma-2) inhibits STIM1 [PhosphoSite, SIGNOR; PMID 31381180]
10. Signalling regulators without a cited paper, each acts on STIM1: MAPK3 [iPTMnet]
11. AR (Androgen receptor) induces transcription of STIM1 [ExTRI, HTRIdb, TRRUST, DoRothEA confidence D; PMID 21432868, 20610535]
12. EGR1 (Early growth response protein 1) induces transcription of STIM1 [ExTRI, PAZAR, Pavlidis2021, TRRUST, DoRothEA confidence A; PMID 17307334, 20123987]
13. WT1 (Wilms tumor protein) represses transcription of STIM1 [ExTRI, GEREDB, TRRUST, DoRothEA confidence D; PMID 20123987]
14. Transcription factors without a cited paper, each regulates transcription of STIM1: FOS [IntAct, PAZAR, DoRothEA confidence A]
15. hsa-miR-185 targets the mRNA of STIM1 [miRTarBase; PMID 25531324, 36677874]
16. Small molecules without a cited paper, each acts on STIM1: 5978 [CancerDrugsDB]
17. Phosphorylation at Ser88 by FAM20C [SIGNOR, Sparser; PMID 30520731]
18. Phosphorylation at Ser257 by PRKAB1 [PhosphoSite, SIGNOR; PMID 31381180]; PRKAA1 [PhosphoSite, SIGNOR; PMID 31381180]; PRKAG2 [PhosphoSite, SIGNOR; PMID 31381180]
19. Phosphorylation at Tyr361 by PTK2B [PhosphoSite, REACH, RLIMS-P, Sparser; PMID 28218251]
20. Phosphorylation at Thr389 by PRKACA [PhosphoSite]
21. Phosphorylation at Ser521 by PRKAB1 [PhosphoSite]; PRKAA1 [PhosphoSite]; PRKAG2 [PhosphoSite]
22. Phosphorylation at Ser575 by MAPK1 [HPRD, PhosphoSite, REACH, SIGNOR, phosphoELM; PMID 22298426]
23. Phosphorylation at Ser608 by MAPK1 [PhosphoSite]
24. Phosphorylation at Ser621 by MAPK1 [PhosphoSite]
25. Phosphorylation at Ser668 by CDK1 [HPRD, PhosphoSite, REACH, SIGNOR, Sparser, phosphoELM; PMID 19881501]
26. Binding partners, no direction known: MAPRE1 [BioGRID, HINT, LMPID; PMID 23698468, 19632184, 35271311]; SARAF [HINT, IntAct; PMID 22464749, 30481768]; SLC7A1 [HuRI, IntAct; PMID 32296183]; STIM1 [DIP, HINT, HPRD, IntAct, Lit-BM-17; PMID 17517596, 22451904, 19249086, 20418871, 21427704, 24069340, 24351972, 11983428, 24996186]; STIM2 [HINT, HPRD, IntAct, SPIKE; PMID 11463338, 33961781, 35271311, 17145710]; YWHAG [HINT, IntAct; PMID 35271311, 32814053]

Intercellular roles and location: cell surface, extracellular, intracellular, plasma membrane, plasma membrane transmembrane, transmembrane, transmembrane predicted